The Chloroplast Envelope/Cyanobacterial Membrane Protein (CemA) Family (TC 9.B.73)
============================================================

Transporter Classification Database family. Class 9: Incompletely Characterized Transport Systems; subclass 9.B: Putative transport proteins. 2 transport systems.

9.B.73.1.1  Ycf10 (inner chloroplast membrane; 500 aas; 5 TMSs at residue positions 40, 125, 370, 400, and 450)
Example: Cyf10 of Chlamydomonas reinhardtii (Q37050) [Algae]
Protein: cemA (Q37050) - Potassium/proton antiporter CemA - Chlamydomonas reinhardtii (Chlamydomonas smithii) - 5 TMS - Plastid / Multi-pass membrane protein
PMIDs: 9362486, 12417694
Pfam: PF03040

9.B.73.1.2  Putative transporter involved in H+ extrusion and indirectly CO2 uptake, CotA. The 3 TMS hydrophobic domain belongs to the CDD CemA family. CotA may be a heme binding protein (Katoh et al., 1996).
Example: CotA or PcxA of Synechocystis PCC6803 (P75028) [Cyanobacteria]
Substrates: hydron, carbon dioxide
Protein: pxcA (P75028) - Proton extrusion protein PxcA - Synechocystis sp. (strain ATCC 27184 / PCC 6803 / Kazusa) - 4 TMS - Cell inner membrane / Multi-pass membrane protein
PMIDs: 8633006, 9190798, 8905231, 8808935, 9683474
Pfam: PF03040